MNXR193132: reaction in the MetaNetX namespace

Reaction: N6-Tuberculosinyladenosine (MNXM1132329) + H(+) (MNXM1) = 1-tuberculosinyladenosine (MNXM146859)
Mass and charge balanced.

The same reaction in each source database:
- MetaCyc RXN-21439: 1-tuberculosinyladenosine => N6-tuberculosinyladenosine + H+
